One subsystem of Koduru2022 - Lactobacillus fermentum ATCC 14931 (BioModels MODEL2210190004), a genome-scale metabolic model of Limosilactobacillus fermentum ATCC 14931: 24 reactions and 25 genes.

reaction | equation | compartment | EC | gene rule | PMID
Alanyl-tRNA synthetase | L-Alanine + ATP + tRNA(Ala) => L-Alanyl-tRNA(Ala) + AMP + H+ + Diphosphate | cytoplasm | 6.1.1.7 | COBRAProtein88 [HMPREF0511_RS04830] | -
Arginyl-tRNA synthetase | L-Arginine + ATP + tRNA(Arg) => AMP + L-Arginyl-tRNA(Arg) + H+ + Diphosphate | cytoplasm | 6.1.1.19 | COBRAProtein99 [HMPREF0511_RS06970] | -
Asparaginyl-tRNA synthetase | L-Asparagine + ATP + tRNA(Asn) => AMP + L-Asparaginyl-tRNA(Asn) + H+ + Diphosphate | cytoplasm | 6.1.1.22 | COBRAProtein105 [HMPREF0511_RS05955] | -
Aspartyl-tRNA synthetase | L-Aspartate + ATP + tRNA(Asp) => AMP + L-Aspartyl-tRNA(Asp) + H+ + Diphosphate | cytoplasm | 6.1.1.12 | COBRAProtein112 [HMPREF0511_RS01680] | -
aspartyl-tRNAAsn amidotransferase | L-Aspartyl-tRNA(Asp) + ATP + L-Glutamine + H2O => ADP + L-Asparaginyl-tRNA(Asn) + L-Glutamate + Phosphate | cytoplasm | 6.3.5.4 | COBRAProtein252 [HMPREF0511_RS01515] and COBRAProtein253 [HMPREF0511_RS01520] and COBRAProtein251 [HMPREF0511_RS01510] | -
glutamyl-tRNA(Gln):L-glutamine amido-ligase (ADP-forming) | ATP + L-Glutamine + L-Glutamyl-tRNA(Glu) + H2O <=> ADP + L-Glutaminyl-tRNA(Gln) + L-Glutamate + H+ + Phosphate | cytoplasm | 6.3.5.7 | COBRAProtein252 [HMPREF0511_RS01515] and COBRAProtein253 [HMPREF0511_RS01520] and COBRAProtein251 [HMPREF0511_RS01510] | -
Glutamyl-tRNA synthetase | ATP + L-Glutamate + tRNA (Glu) => AMP + L-Glutamyl-tRNA(Glu) + H+ + Diphosphate | cytoplasm | 6.1.1.17 | COBRAProtein264 [HMPREF0511_RS08500] | -
Glutamyl tRNA(gln) synthetase | ATP + L-Glutamate + tRNA(Gln) => AMP + Glutamine tRNA charged with glutamate + H+ + Diphosphate | cytoplasm | 6.1.1.17 | COBRAProtein264 [HMPREF0511_RS08500] | -
Glutaminyl-tRNA synthetase | ATP + Glutamine tRNA charged with glutamate + Ammonium => AMP + L-Glutaminyl-tRNA(Gln) + H+ + Diphosphate | cytoplasm | 6.1.1.18 | COBRAProtein252 [HMPREF0511_RS01515] and COBRAProtein253 [HMPREF0511_RS01520] and COBRAProtein251 [HMPREF0511_RS01510] | -
Cysteinyl-tRNA synthetase | ATP + L-Cysteine + tRNA(Cys) => AMP + L-Cysteinyl-tRNA(Cys) + H+ + Diphosphate | cytoplasm | 6.1.1.16 | COBRAProtein155 [HMPREF0511_RS08510] | -
Glycyl-tRNA synthetase | ATP + Glycine + tRNA(Gly) => AMP + Glycyl-tRNA(Gly) + H+ + Diphosphate | cytoplasm | 6.1.1.14 | COBRAProtein268 [HMPREF0511_RS01630] and COBRAProtein269 [HMPREF0511_RS01635] | -
Histidyl-tRNA synthetase | ATP + L-Histidine + tRNA(His) => AMP + H+ + L-Histidyl-tRNA(His) + Diphosphate | cytoplasm | 6.1.1.21 | COBRAProtein291 [HMPREF0511_RS02055] or COBRAProtein290 [HMPREF0511_RS01685] | -
Isoleucyl-tRNA synthetase | ATP + L-Isoleucine + tRNA(Ile) => AMP + H+ + L-Isoleucyl-tRNA(Ile) + Diphosphate | cytoplasm | 6.1.1.5 | COBRAProtein308 [HMPREF0511_RS02720] | -
Leucyl-tRNA synthetase | ATP + L-Leucine + tRNA(Leu) => AMP + H+ + L-Leucyl-tRNA(Leu) + Diphosphate | cytoplasm | 6.1.1.4 | COBRAProtein321 [HMPREF0511_RS06860] | -
Lysyl-tRNA synthetase | ATP + L-Lysine + tRNA(Lys) => AMP + H+ + L-Lysine-tRNA (Lys) + Diphosphate | cytoplasm | 6.1.1.6 | - | -
Methionyl-tRNA synthetase | ATP + L-Methionine + tRNA(Met) => AMP + H+ + L-Methionyl-tRNA (Met) + Diphosphate | cytoplasm | 6.1.1.10 | COBRAProtein340 [HMPREF0511_RS07725] | -
Phenylalanyl-tRNA synthetase | ATP + L-Phenylalanine + tRNA(Phe) => AMP + H+ + L-Phenylalanyl-tRNA(Phe) + Diphosphate | cytoplasm | 6.1.1.20 | COBRAProtein404 [HMPREF0511_RS07195] and COBRAProtein405 [HMPREF0511_RS07200] and COBRAProtein403 [HMPREF0511_RS07030] | -
Prolyl-tRNA synthetase | ATP + L-Proline + tRNA(Pro) => AMP + H+ + Diphosphate + L-Prolyl-tRNA(Pro) | cytoplasm | 6.1.1.15 | COBRAProtein434 [HMPREF0511_RS02220] | -
Seryl-tRNA synthetase | ATP + L-Serine + tRNA(Ser) => AMP + H+ + Diphosphate + L-Seryl-tRNA(Ser) | cytoplasm | 6.1.1.11 | COBRAProtein463 [HMPREF0511_RS03580] | -
Threonyl-tRNA synthetase | ATP + L-Threonine + tRNA(Thr) => AMP + H+ + Diphosphate + L-Threonyl-tRNA(Thr) | cytoplasm | 6.1.1.3 | COBRAProtein473 [HMPREF0511_RS03160] | -
Tryptophanyl-tRNA synthetase | ATP + tRNA(Trp) + L-Tryptophan => AMP + H+ + Diphosphate + L-Tryptophanyl-tRNA(Trp) | cytoplasm | 6.1.1.2 | COBRAProtein482 [HMPREF0511_RS03590] | -
Tyrosyl-tRNA synthetase | ATP + tRNA(Tyr) + L-Tyrosine => AMP + H+ + Diphosphate + L-Tyrosyl-tRNA(Tyr) | cytoplasm | 6.1.1.1 | COBRAProtein483 [HMPREF0511_RS03595] | -
Valyl-tRNA synthetase | ATP + tRNA(Val) + L-Valine => AMP + H+ + Diphosphate + L-Valyl-tRNA(Val) | cytoplasm | 6.1.1.9 | COBRAProtein502 [HMPREF0511_RS04710] | -
Seryl-tRNA synthetase (selenocystein) | ATP + L-Serine + TRNA(SeCys) => AMP + Diphosphate + L-Seryl-tRNA(Sec) | cytoplasm | 6.1.1.11 | COBRAProtein463 [HMPREF0511_RS03580] | -

Subsystem: Aminoacyl-tRNA biosynthesis